MARK1 (Homo sapiens): relations recorded in Recon X
These relations were computed from reaction records, so a cited paper may support only one of the underlying steps.

MARK1 catalyses a step that follows the step catalysed by ACAA1 [PMID 340460, 2115809, 2923620, 3338458, 3597357, 4062874 and 8 more]; ACAA2 [PMID 340460, 2115809, 2923620, 3338458, 3597357, 4062874 and 8 more]; ACSL1 [PMID 1735445, 1988962, 2355017, 6361812, 7892212, 9784915 and 1 more]; ACSL3 [PMID 1735445, 1988962, 2355017, 6361812, 7892212, 9784915 and 1 more]; ACSL4 [PMID 1735445, 1988962, 2355017, 6361812, 7892212, 9784915 and 1 more]; ACSL5 [PMID 1735445, 1988962, 2355017, 6361812, 7892212, 9784915 and 1 more]; ALDH1B1 [PMID 340460, 2115809, 2923620, 3338458, 8401296, 8549872 and 7 more]; ALDH2 [PMID 340460, 2115809, 2923620, 3338458, 8401296, 8549872 and 7 more]; ALDH3A2 [PMID 340460, 2115809, 2923620, 3338458, 8401296, 8549872 and 7 more]; ALDH7A1 [PMID 340460, 2115809, 2923620, 3338458, 8401296, 8549872 and 7 more]; ALDH9A1 [PMID 340460, 2115809, 2923620, 3338458, 8401296, 8549872 and 7 more]; ALDOB [PMID 340460, 2115809, 2923620, 2996495, 3338458, 6284103 and 10 more]; ALDOC [PMID 340460, 2115809, 2923620, 2996495, 3338458, 6284103 and 10 more]; CFAP410 [PMID 1968061]; COQ3 [PMID 340460, 1965190, 2115809, 2923620, 3338458, 7380842 and 9 more]; CRAT [PMID 1735445, 1988962, 2355017, 3759988, 6361812, 7892212 and 1 more]; DHODH [PMID 340460, 2115809, 2923620, 3338458, 8401296, 8549872 and 7 more]; ELOVL1 [PMID 1735445, 1988962, 2355017, 6361812, 7892212, 10970790]; ENTPD1 [PMID 340460, 2115809, 2923620, 3081514, 3338458, 8401296 and 6 more]; ENTPD3 [PMID 340460, 2115809, 2923620, 3081514, 3338458, 8401296 and 6 more]; ENTPD8 [PMID 340460, 2115809, 2923620, 3081514, 3338458, 8401296 and 6 more]; ETFDH [PMID 340460, 2115809, 2923620, 3338458, 8401296, 8549872 and 7 more]; GGH [PMID 1968061, 2867095, 9614206, 11375437]; GK [PMID 340460, 2115809, 2923620, 3338458, 8401296, 8549872 and 5 more]; GK2 [PMID 340460, 2115809, 2923620, 3338458, 8401296, 8549872 and 5 more].
MARK1 catalyses a step that follows the step catalysed by GPD1 [PMID 340460, 2115809, 2923620, 3338458, 7772607, 8401296 and 7 more]; GPD2 [PMID 340460, 2115809, 2923620, 3338458, 8401296, 8549872 and 6 more]; HADHB [PMID 340460, 2115809, 2923620, 3338458, 3597357, 4062874 and 8 more]; HMGCR [PMID 1735445, 1988962, 2355017, 2991281, 6361812, 7892212]; IDH1 [PMID 1735445, 1988962, 2355017, 6361812, 7892212]; IDH2 [PMID 1735445, 1988962, 2355017, 6361812, 7892212]; LEFTY1 [PMID 340460, 2115809, 2923620, 3338458, 3597357, 8401296 and 7 more]; MYO5B [PMID 340460, 2115809, 2923620, 3338458, 3597357, 4062874 and 8 more]; NDUFA1 [PMID 340460, 2115809, 2923620, 3338458, 7180843, 8401296 and 8 more]; NDUFA10 [PMID 340460, 2115809, 2923620, 3338458, 7180843, 8401296 and 8 more]; NDUFA11 [PMID 340460, 2115809, 2923620, 3338458, 7180843, 8401296 and 8 more]; NDUFA12 [PMID 340460, 2115809, 2923620, 3338458, 7180843, 8401296 and 8 more]; NDUFA13 [PMID 340460, 2115809, 2923620, 3338458, 7180843, 8401296 and 8 more]; NDUFA2 [PMID 340460, 2115809, 2923620, 3338458, 7180843, 8401296 and 8 more]; NDUFA3 [PMID 340460, 2115809, 2923620, 3338458, 7180843, 8401296 and 8 more]; NDUFA4 [PMID 340460, 2115809, 2923620, 3338458, 7180843, 8401296 and 8 more]; NDUFA5 [PMID 340460, 2115809, 2923620, 3338458, 7180843, 8401296 and 8 more]; NDUFA6 [PMID 340460, 2115809, 2923620, 3338458, 7180843, 8401296 and 8 more]; NDUFA7 [PMID 340460, 2115809, 2923620, 3338458, 7180843, 8401296 and 8 more]; NDUFA8 [PMID 340460, 2115809, 2923620, 3338458, 7180843, 8401296 and 8 more]; NDUFA9 [PMID 340460, 2115809, 2923620, 3338458, 7180843, 8401296 and 8 more]; NDUFAB1 [PMID 340460, 2115809, 2923620, 3338458, 7180843, 8401296 and 8 more]; NDUFB1 [PMID 340460, 2115809, 2923620, 3338458, 7180843, 8401296 and 8 more]; NDUFB10 [PMID 340460, 2115809, 2923620, 3338458, 7180843, 8401296 and 8 more]; NDUFB2 [PMID 340460, 2115809, 2923620, 3338458, 7180843, 8401296 and 8 more].
MARK1 catalyses a step that follows the step catalysed by NDUFB3 [PMID 340460, 2115809, 2923620, 3338458, 7180843, 8401296 and 8 more]; NDUFB4 [PMID 340460, 2115809, 2923620, 3338458, 7180843, 8401296 and 8 more]; NDUFB5 [PMID 340460, 2115809, 2923620, 3338458, 7180843, 8401296 and 8 more]; NDUFB6 [PMID 340460, 2115809, 2923620, 3338458, 7180843, 8401296 and 8 more]; NDUFB7 [PMID 340460, 2115809, 2923620, 3338458, 7180843, 8401296 and 8 more]; NDUFB8 [PMID 340460, 2115809, 2923620, 3338458, 7180843, 8401296 and 8 more]; NDUFB9 [PMID 340460, 2115809, 2923620, 3338458, 7180843, 8401296 and 8 more]; NDUFC1 [PMID 340460, 2115809, 2923620, 3338458, 7180843, 8401296 and 8 more]; NDUFC2 [PMID 340460, 2115809, 2923620, 3338458, 7180843, 8401296 and 8 more]; NDUFS1 [PMID 340460, 2115809, 2923620, 3338458, 7180843, 8401296 and 8 more]; NDUFS2 [PMID 340460, 2115809, 2923620, 3338458, 7180843, 8401296 and 8 more]; NDUFS3 [PMID 340460, 2115809, 2923620, 3338458, 7180843, 8401296 and 8 more]; NDUFS4 [PMID 340460, 2115809, 2923620, 3338458, 7180843, 8401296 and 8 more]; NDUFS5 [PMID 340460, 2115809, 2923620, 3338458, 7180843, 8401296 and 8 more]; NDUFS6 [PMID 340460, 2115809, 2923620, 3338458, 7180843, 8401296 and 8 more]; NDUFS7 [PMID 340460, 2115809, 2923620, 3338458, 7180843, 8401296 and 8 more]; NDUFS8 [PMID 340460, 2115809, 2923620, 3338458, 7180843, 8401296 and 8 more]; NDUFV1 [PMID 340460, 2115809, 2923620, 3338458, 7180843, 8401296 and 8 more]; NDUFV2 [PMID 340460, 2115809, 2923620, 3338458, 7180843, 8401296 and 8 more]; NDUFV3 [PMID 340460, 2115809, 2923620, 3338458, 7180843, 8401296 and 8 more]; NME1 [PMID 1735445, 1988962, 2355017, 6361812, 7892212]; NME1-NME2 [PMID 1735445, 1988962, 2355017, 6361812, 7892212]; NME2 [PMID 1735445, 1988962, 2355017, 6361812, 7892212]; NME3 [PMID 1735445, 1988962, 2355017, 6361812, 7892212]; NME4 [PMID 1735445, 1988962, 2355017, 6361812, 7892212].
MARK1 catalyses a step that follows the step catalysed by NME5 [PMID 1735445, 1988962, 2355017, 6361812, 7892212]; NME6 [PMID 1735445, 1988962, 2355017, 6361812, 7892212]; NME7 [PMID 1735445, 1988962, 2355017, 6361812, 7892212]; PFKL [PMID 1968061]; PFKM [PMID 1968061]; PFKP [PMID 1968061]; PKLR [PMID 1735445, 1988962, 2355017, 6361812, 7892212]; PKM [PMID 1735445, 1988962, 2355017, 6361812, 7892212]; PNPO [PMID 340460, 2115809, 2198022, 2923620, 3338458, 4052378 and 10 more]; PPCDC [PMID 438652, 1735445, 1988962, 2355017, 6173037, 6361812 and 4 more]; PYCR1 [PMID 340460, 2115809, 2923620, 3338458, 3597357, 8401296 and 7 more]; PYCR2 [PMID 340460, 2115809, 2923620, 3338458, 3597357, 8401296 and 7 more]; PYCR3 [PMID 340460, 2115809, 2923620, 3338458, 3597357, 8401296 and 7 more]; SLC17A6 [PMID 1968061, 11432869, 12811560, 15383652]; SLC17A7 [PMID 1968061, 11432869, 12811560, 15383652]; SLC17A8 [PMID 1968061, 11432869, 12811560, 15383652]; SLC27A2 [PMID 1735445, 1988962, 2355017, 6361812, 7892212, 9784915 and 1 more]; SLC27A5 [PMID 1735445, 1988962, 2355017, 6361812, 6639941, 7892212]; SLC3A2 [PMID 1968061, 14770310]; SLC7A11 [PMID 1968061, 14770310]; SOAT1 [PMID 1735445, 1988962, 2355017, 6361812, 7892212, 8407899 and 1 more]; TUSC3 [PMID 340460, 2115809, 2923620, 3338458, 7180843, 8401296 and 8 more]; VNN1 [PMID 340460, 2115809, 2923620, 3338458, 8401296, 8549872 and 7 more]; VNN2 [PMID 340460, 2115809, 2923620, 3338458, 8401296, 8549872 and 7 more]; VNN3P [PMID 340460, 2115809, 2923620, 3338458, 8401296, 8549872 and 7 more].
MARK1 catalyses a step that precedes the step catalysed by ACAA1 [PMID 340460, 1735445, 1988962, 2115809, 2355017, 2923620 and 14 more]; ACAA2 [PMID 340460, 1735445, 1988962, 2115809, 2355017, 2923620 and 14 more]; ACAT1 [PMID 1735445, 1988962, 2355017, 6361812, 7892212, 8584017]; ACAT2 [PMID 1735445, 1988962, 2355017, 6361812, 7892212, 8584017]; ACSL1 [PMID 1735445, 1988962, 2355017, 6361812, 7892212, 9784915 and 1 more]; ACSL3 [PMID 1735445, 1988962, 2355017, 6361812, 7892212, 9784915 and 1 more]; ACSL4 [PMID 1735445, 1988962, 2355017, 6361812, 7892212, 9784915 and 1 more]; ACSL5 [PMID 1735445, 1988962, 2355017, 6361812, 7892212, 9784915 and 2 more]; ALDH1B1 [PMID 340460, 2115809, 2923620, 3338458, 8401296, 8549872 and 7 more]; ALDH2 [PMID 340460, 2115809, 2923620, 3338458, 8401296, 8549872 and 7 more]; ALDH3A2 [PMID 340460, 2115809, 2923620, 3338458, 8401296, 8549872 and 7 more]; ALDH7A1 [PMID 340460, 2115809, 2923620, 3338458, 8401296, 8549872 and 7 more]; ALDH9A1 [PMID 340460, 2115809, 2923620, 3338458, 8401296, 8549872 and 7 more]; ALDOB [PMID 340460, 2115809, 2923620, 2996495, 3338458, 6284103 and 10 more]; ALDOC [PMID 340460, 2115809, 2923620, 2996495, 3338458, 6284103 and 10 more]; ALPG [PMID 340460, 2115809, 2923620, 3042787, 3338458, 8401296 and 6 more]; ALPI [PMID 340460, 2115809, 2923620, 3042787, 3338458, 8401296 and 6 more]; ALPL [PMID 340460, 2115809, 2923620, 3042787, 3338458, 8401296 and 6 more]; ALPP [PMID 340460, 2115809, 2923620, 3042787, 3338458, 8401296 and 6 more]; CFAP410 [PMID 1968061]; CRAT [PMID 1735445, 1988962, 2355017, 3759988, 6361812, 7892212 and 1 more]; DHODH [PMID 340460, 2115809, 2923620, 3338458, 8401296, 8549872 and 7 more]; ELOVL1 [PMID 1735445, 1988962, 2355017, 6361812, 7892212, 10970790]; ENTPD1 [PMID 340460, 2115809, 2923620, 3081514, 3338458, 8401296 and 6 more]; ENTPD3 [PMID 340460, 2115809, 2923620, 3081514, 3338458, 8401296 and 6 more].
MARK1 catalyses a step that precedes the step catalysed by ENTPD8 [PMID 340460, 2115809, 2923620, 3081514, 3338458, 8401296 and 6 more]; ETFDH [PMID 340460, 2115809, 2923620, 3338458, 8401296, 8549872 and 7 more]; GNPAT [PMID 340460, 2115809, 2923620, 3338458, 8401296, 8549872 and 6 more]; GPD1 [PMID 340460, 2115809, 2923620, 3338458, 7772607, 8401296 and 7 more]; GPD2 [PMID 340460, 2115809, 2923620, 3338458, 8401296, 8549872 and 6 more]; HADHB [PMID 340460, 1735445, 1988962, 2115809, 2355017, 2923620 and 14 more]; IDH1 [PMID 1735445, 1988962, 2355017, 6361812, 7892212]; IDH2 [PMID 1735445, 1988962, 2355017, 6361812, 7892212]; LEFTY1 [PMID 340460, 2115809, 2923620, 3338458, 3597357, 8401296 and 7 more]; MYO5B [PMID 340460, 1735445, 1988962, 2115809, 2355017, 2923620 and 14 more]; NDUFA1 [PMID 340460, 2115809, 2923620, 3338458, 7180843, 8401296 and 8 more]; NDUFA10 [PMID 340460, 2115809, 2923620, 3338458, 7180843, 8401296 and 8 more]; NDUFA11 [PMID 340460, 2115809, 2923620, 3338458, 7180843, 8401296 and 8 more]; NDUFA12 [PMID 340460, 2115809, 2923620, 3338458, 7180843, 8401296 and 8 more]; NDUFA13 [PMID 340460, 2115809, 2923620, 3338458, 7180843, 8401296 and 8 more]; NDUFA2 [PMID 340460, 2115809, 2923620, 3338458, 7180843, 8401296 and 8 more]; NDUFA3 [PMID 340460, 2115809, 2923620, 3338458, 7180843, 8401296 and 8 more]; NDUFA4 [PMID 340460, 2115809, 2923620, 3338458, 7180843, 8401296 and 8 more]; NDUFA5 [PMID 340460, 2115809, 2923620, 3338458, 7180843, 8401296 and 8 more]; NDUFA6 [PMID 340460, 2115809, 2923620, 3338458, 7180843, 8401296 and 8 more]; NDUFA7 [PMID 340460, 2115809, 2923620, 3338458, 7180843, 8401296 and 8 more]; NDUFA8 [PMID 340460, 2115809, 2923620, 3338458, 7180843, 8401296 and 8 more]; NDUFA9 [PMID 340460, 2115809, 2923620, 3338458, 7180843, 8401296 and 8 more]; NDUFAB1 [PMID 340460, 2115809, 2923620, 3338458, 7180843, 8401296 and 8 more]; NDUFB1 [PMID 340460, 2115809, 2923620, 3338458, 7180843, 8401296 and 8 more].
MARK1 catalyses a step that precedes the step catalysed by NDUFB10 [PMID 340460, 2115809, 2923620, 3338458, 7180843, 8401296 and 8 more]; NDUFB2 [PMID 340460, 2115809, 2923620, 3338458, 7180843, 8401296 and 8 more]; NDUFB3 [PMID 340460, 2115809, 2923620, 3338458, 7180843, 8401296 and 8 more]; NDUFB4 [PMID 340460, 2115809, 2923620, 3338458, 7180843, 8401296 and 8 more]; NDUFB5 [PMID 340460, 2115809, 2923620, 3338458, 7180843, 8401296 and 8 more]; NDUFB6 [PMID 340460, 2115809, 2923620, 3338458, 7180843, 8401296 and 8 more]; NDUFB7 [PMID 340460, 2115809, 2923620, 3338458, 7180843, 8401296 and 8 more]; NDUFB8 [PMID 340460, 2115809, 2923620, 3338458, 7180843, 8401296 and 8 more]; NDUFB9 [PMID 340460, 2115809, 2923620, 3338458, 7180843, 8401296 and 8 more]; NDUFC1 [PMID 340460, 2115809, 2923620, 3338458, 7180843, 8401296 and 8 more]; NDUFC2 [PMID 340460, 2115809, 2923620, 3338458, 7180843, 8401296 and 8 more]; NDUFS1 [PMID 340460, 2115809, 2923620, 3338458, 7180843, 8401296 and 8 more]; NDUFS2 [PMID 340460, 2115809, 2923620, 3338458, 7180843, 8401296 and 8 more]; NDUFS3 [PMID 340460, 2115809, 2923620, 3338458, 7180843, 8401296 and 8 more]; NDUFS4 [PMID 340460, 2115809, 2923620, 3338458, 7180843, 8401296 and 8 more]; NDUFS5 [PMID 340460, 2115809, 2923620, 3338458, 7180843, 8401296 and 8 more]; NDUFS6 [PMID 340460, 2115809, 2923620, 3338458, 7180843, 8401296 and 8 more]; NDUFS7 [PMID 340460, 2115809, 2923620, 3338458, 7180843, 8401296 and 8 more]; NDUFS8 [PMID 340460, 2115809, 2923620, 3338458, 7180843, 8401296 and 8 more]; NDUFV1 [PMID 340460, 2115809, 2923620, 3338458, 7180843, 8401296 and 8 more]; NDUFV2 [PMID 340460, 2115809, 2923620, 3338458, 7180843, 8401296 and 8 more]; NDUFV3 [PMID 340460, 2115809, 2923620, 3338458, 7180843, 8401296 and 8 more]; NME1 [PMID 1735445, 1988962, 2355017, 6361812, 7892212]; NME1-NME2 [PMID 1735445, 1988962, 2355017, 6361812, 7892212]; NME2 [PMID 1735445, 1988962, 2355017, 6361812, 7892212].
MARK1 catalyses a step that precedes the step catalysed by NME3 [PMID 1735445, 1988962, 2355017, 6361812, 7892212]; NME4 [PMID 1735445, 1988962, 2355017, 6361812, 7892212]; NME5 [PMID 1735445, 1988962, 2355017, 6361812, 7892212]; NME6 [PMID 1735445, 1988962, 2355017, 6361812, 7892212]; NME7 [PMID 1735445, 1988962, 2355017, 6361812, 7892212]; PFKL [PMID 1968061]; PFKM [PMID 1968061]; PFKP [PMID 1968061]; PGS1 [PMID 340460, 2115809, 2923620, 3338458, 8401296, 8549872 and 6 more]; PKLR [PMID 1735445, 1988962, 2355017, 6361812, 7892212]; PKM [PMID 1735445, 1988962, 2355017, 6361812, 7892212]; PNPO [PMID 340460, 2115809, 2198022, 2923620, 3338458, 4052378 and 10 more]; PPCDC [PMID 438652, 1735445, 1988962, 2355017, 6173037, 6361812 and 4 more]; PYCR1 [PMID 340460, 2115809, 2923620, 3338458, 3597357, 8401296 and 7 more]; PYCR2 [PMID 340460, 2115809, 2923620, 3338458, 3597357, 8401296 and 7 more]; PYCR3 [PMID 340460, 2115809, 2923620, 3338458, 3597357, 8401296 and 7 more]; SLC1A1 [PMID 1968061, 14530974]; SLC1A2 [PMID 1968061, 14530974]; SLC1A4 [PMID 1968061, 11824937, 14502423]; SLC1A6 [PMID 1968061, 14530974]; SLC1A7 [PMID 1968061, 14530974]; SLC25A20 [PMID 1968061, 10823827]; SLC27A2 [PMID 1735445, 1988962, 2355017, 6361812, 7892212, 9784915 and 1 more]; SLC27A5 [PMID 1735445, 1988962, 2355017, 6361812, 6639941, 7892212]; TUSC3 [PMID 340460, 2115809, 2923620, 3338458, 7180843, 8401296 and 8 more].
MARK1 catalyses a step that precedes the step catalysed by VNN1 [PMID 340460, 2115809, 2923620, 3338458, 8401296, 8549872 and 7 more]; VNN2 [PMID 340460, 2115809, 2923620, 3338458, 8401296, 8549872 and 7 more]; VNN3P [PMID 340460, 2115809, 2923620, 3338458, 8401296, 8549872 and 7 more].
MARK1 controls consumption of (R)-carnitine [PMID 1735445, 1988962, 2355017, 6361812, 7892212]; 3-cyano-L-alanine [PMID 1968061]; L-glutamate(1-) [PMID 1968061]; coenzyme A(4-) [PMID 1735445, 1988962, 2355017, 6361812, 7892212]; coenzyme Q10 [PMID 340460, 2115809, 2923620, 3338458, 8401296, 8549872 and 5 more]; gamma-glutamyl-beta-aminopropiononitrile [PMID 1968061]; gamma-glutamyl-beta-cyanoalanine [PMID 1968061]; glycerone phosphate(2-) [PMID 340460, 2115809, 2923620, 3338458, 8401296, 8549872 and 5 more]; sn-glycerol 3-phosphate(2-) [PMID 340460, 2115809, 2923620, 3338458, 8401296, 8549872 and 5 more]; ubiquinol-10 [PMID 340460, 2115809, 2923620, 3338458, 8401296, 8549872 and 5 more].
MARK1 controls production of (R)-carnitine [PMID 1735445, 1988962, 2355017, 6361812, 7892212]; 3-cyano-L-alanine [PMID 1968061]; L-glutamate(1-) [PMID 1968061]; coenzyme A(4-) [PMID 1735445, 1988962, 2355017, 6361812, 7892212]; coenzyme Q10 [PMID 340460, 2115809, 2923620, 3338458, 8401296, 8549872 and 5 more]; gamma-glutamyl-beta-aminopropiononitrile [PMID 1968061]; gamma-glutamyl-beta-cyanoalanine [PMID 1968061]; glycerone phosphate(2-) [PMID 340460, 2115809, 2923620, 3338458, 8401296, 8549872 and 5 more]; sn-glycerol 3-phosphate(2-) [PMID 340460, 2115809, 2923620, 3338458, 8401296, 8549872 and 5 more]; ubiquinol-10 [PMID 340460, 2115809, 2923620, 3338458, 8401296, 8549872 and 5 more].